MNXR184591: reaction in the MetaNetX namespace

Reaction: acetyl-CoA (MNXM1104266) + N-terminal L-methionyl-L-glutamate residue (MNXM163486) = CoA (MNXM727276)
Not balanced or not checked.

The same reaction in each source database:
- ModelSEED rxn42405: Acetyl-CoA + L-methionyl-L-glutamyl-Protein = CoA + H+
